Signaling pathways activated by FGF/FGFR
Role of FGF/FGFR signaling in skeletal development and homeostasis: learning from mouse models. Nan Su, et al. Bone Res. 2014;2:14003. PMC4472122, F1

Signaling pathways activated by FGF/FGFR. FGFs induce dimerization, kinase activation and transphosphorylation of tyrosine residues of FGFRs, leading to activation of downstream signaling pathways. Multiple pathways are stimulated by FGF/FGFR signaling such as Ras-MAP kinase, PI-3 kinase/AKT and PLC-γ pathways. Furthermore, FGF signaling can also stimulate STAT1/p21 pathway. FGF/FGFR signaling also phosphorylates the Shc and Src protein. FGF/FGFR play crucial roles in the regulation of proliferation, differentiation and apoptosis of chondrocytes via downstream signaling pathways.

Possible Homo sapiens genes, matched automatically to the figure's text: FRS2, SRC, STAT1
